OptFlux repository model iAK692: CO2 exchange
Organism: an organism that the file does not name
2 reactions.

1. CO2 transport via diffusion (extracellular to periplasm)
   CO2 [cytosol] => CO2 [extra_organism]

Boundary reactions, extra_organism, leaves the system: CO2.